4-[(E)-2-(methylamino)ethenyl]phenol (cpd34781) in ModelSEED biochemistry

formula C9H12NO, charge 1, mass 150.2; SMILES C[NH2+]/C=C/c1ccc(O)cc1; InChIKey OXBNBSCFZQZOPY-VOTSOKGWSA-O

MetaCyc CPD-16176

Formed in:
- (-)-Sympatol <=> H2O + 4-[(E)-2-(methylamino)ethenyl]phenol (rxn48403)
Consumed in:
- 4-[(E)-2-(methylamino)ethenyl]phenol <=> 4-[(2Z)-2-(methylimino)ethyl]phenol (rxn45529)